N-Nitrosodiethylamine
KEGG compound C14422
Also called: NDEA; Diethylnitrosamine

## Properties
- Formula: C4H10N2O
- Exact mass: 102.0793
- Mol weight: 102.14

## Cross-references
- CAS: 55-18-5
- PubChem: 17395422
- ChEBI: 34873
- NIKKAJI: J1.373K
